Dietary Fats (part 1 of 22)
Rattus norvegicus, Comparative Toxicogenomics Database, MeSH D004041

Dietary Fats results in increased expression of mRNA:
- Adrb1, Adrb3, Cckar, Clps, Cpd, Ghsr, Glp1r, Htr2c, Il1b, Il1r2, Ins2, Npy5r, Ntrk2, Oprm1 (PMID 18721800)
- Calb2, Chrm2, Chrna3, Gal, Galr1, Nmu, Nos1, Scg2, Snap25, Sst (PMID 28572628)
- Cyp7b1, Fabp6, Fgf19, Fgfr4, Nr1h4, Slc10a2, Slc51a, Slc51b (PMID 36106619)
- Atg3, Atg5, Atg7, Ddit3, Gpx1, Hspa5, Sod1 (PMID 36657701)
- Acacb, Agpat3, Fasn, Gpam, Lpl, Scd (PMID 23365609)
- Cebpa, Fabp4, Lep, Pparg, Ppargc1a, Ucp1 (PMID 20359164)
- Ache, Atp2a1, Atp2a2, Myh1, Ryr1 (PMID 32289335)
- Cebpb, Cry1, Nr1d1, Per2, Rora (PMID 23537522)
- Got1, Acmsd, Cth, Gnmt (PMID 17164430)
- Acaca, Foxo1, G6pc1, Hnf4a (PMID 24275070)
- Ace, Agt, Agtr1a, Klk1 (PMID 18796534)
- Bax, Casp9, Rela, Tp53 (PMID 32450208)
- Dsp, Hhip, Pnpla3, S100a4 (PMID 21051528)
- Rnf2, Usp16, Usp22, Vcam1 (PMID 28946194)
- Acadl, Acadm, Acox1 (PMID 9815135)
- Cat, Esr1, Esrrg (PMID 30580332)
- Mbp, Mog, Plp1 (PMID 8858961)
- Apob, Scarb1 (PMID 29800656)
- Atf4, Atf6 (PMID 38216941)
- Casp1, Nlrp3 (PMID 29729307)
- Casp3, Casp8 (PMID 23935743)
- Cpt1a, Ppara (PMID 18239587)
- Cyp27a1, Fgf19 (PMID 33383043)
- Dgat2, Srebf1 (PMID 22464149)
- Fas, Nr1h3 (PMID 26190035)
- Fbp1, Hmgcs1 (PMID 36412511)
- Hif1a, Mtor (PMID 39536891)
- Icam1, Olr1 (PMID 18622720)
- Il6, Pck1 (PMID 25112833)
- Klf6, Tgfb1 (PMID 17903364)
- Nfkb1, Nos2 (PMID 30372842)
- Ptgs2, Tnf (PMID 19247274)
- Slc22a2, Slc22a3 (PMID 27401566)
- Abcc5 (PMID 17640958)
- Ace2 (PMID 24558317)
- Agtr2 (PMID 22124176)
- Apln (PMID 21461750)
- Ccl2 (PMID 39142430)
- Cd36 (PMID 21034554)
- Cdkn1a (PMID 21779332)
- Crp (PMID 36419211)
- Cyp11b2 (PMID 22355066)
- Cyp7a1 (PMID 23524313)
- Hmgcr (PMID 28987369)
- Htr7 (PMID 32329363)
- Il18 (PMID 39368565)
- Ins1 (PMID 25228148)
- Mir155 (PMID 35603999)
- Ppard (PMID 23251156)
- Pten (PMID 30359674)
- Scd (PMID 30643537)
- Thbs1 (PMID 21394550)
- Ucp2 (PMID 11934670)
- Vegfa (PMID 26281317)

Dietary Fats results in decreased expression of mRNA:
- Calcrl, Cd200r1, Cnr1, Crhr1, Galr2, Gh1, Hcrt, Il6r, Lepr, Mc4r, Mchr1, Npy2r, Ntsr1 (PMID 18721800)
- Adcyap1r1, Adrb1, Agrp, Apoa4, Cntfr, Ghr, Ghrl, Ins1, Nr3c1, Sort1 (PMID 22715380)
- Cd36, Dgat1, Dgat2, G6pc1, Il1b, Pck1, Slc2a2 (PMID 33994353)
- Acadl, Acox1, Cpt1a, Ppara, Ppargc1b (PMID 22464149)
- Hk2, Insr, Slc2a4, Srebf1 (PMID 24450870)
- Hmgcr, Ldlr, Pcsk9, Srebf2 (PMID 23524313)
- Mir183, Mir410, Mir449c, Mir463 (PMID 22363424)
- Bcl2, Cat, Gpx1 (PMID 32450208)
- Lipe, Pnpla2, Ucp3 (PMID 23365609)
- Nfe2l2, Tnf, Vdr (PMID 29653100)
- Nrf1, Ppargc1a, Tfam (PMID 21632075)
- Abca1, Aox1 (PMID 28987369)
- Abcb11, Abcc6 (PMID 17640958)
- Acat1, Lcat (PMID 30031400)
- Adipoq, Lep (PMID 20404018)
- Bmal1, Npas2 (PMID 23537522)
- Cebpa, Pparg (PMID 19247274)
- Cox4i1, Cox5a (PMID 25436770)
- Cpt1b, Prkaa2 (PMID 21034554)
- Cyp4a1, Cyp4a8 (PMID 16339392)
- Fasn, Ndufb6 (PMID 20729114)
- Muc17, Muc2 (PMID 34075131)
- Sirt1, Sirt3 (PMID 22327056)
- Sod1, Sod2 (PMID 11934670)
- Acaca (PMID 23684756)
- Baat (PMID 36106619)
- Bdnf (PMID 30372842)
- Cpt1c (PMID 36120828)
- Cyp7a1 (PMID 32048413)
- Dld (PMID 26671069)
- Lamp2 (PMID 36657701)
- Map1lc3b (PMID 27171397)
- Mir206 (PMID 37888945)
- Mttp (PMID 24275070)
- Nos3 (PMID 28946194)
- Pdx1 (PMID 25228148)
- Ppara (PMID 36419211)
- Scarb1 (PMID 33383043)
- Scd (PMID 12372423)
- Ucp1 (PMID 30372826)
- Ucp2 (PMID 20359164)
- Yap1 (PMID 24147051)

Dietary Fats results in increased expression of protein:
- Fabp4, Gapdh, Hspb1, Hsp90b1, Nqo2, Prdx1, Steap3, Vim (PMID 20359164)
- Acly, Atf4, Ddit3, Hspa5, Socs3 (PMID 26055348)
- Atf6, Capn2, Havcr1, Lcn2 (PMID 34081941)
- Cd34, Crp, Il10, Vegfa (PMID 25959017)
- Cyp27a1, Fgfr4, Nr1h4, Slc10a2 (PMID 36106619)
- Kcnj1, Scnn1a, Scnn1b, Slc9a3 (PMID 16339392)
- Acta2, Fn1, Ptgs2 (PMID 27551045)
- Acaca, Cebpa (PMID 36120828)
- Ambp, Cst3 (PMID 39828067)
- Cox4i1, Uqcrc1 (PMID 22496244)
- Eno3, Gpi (PMID 26671069)
- Esr1, Hsd17b3 (PMID 24472609)
- Fasn, Srebf1 (PMID 23026700)
- Gpx1, Sod1 (PMID 31022254)
- Htr2a, Htr2b (PMID 27133527)
- Icam1, Olr1 (PMID 18622720)
- Il1b, Il6 (PMID 22715380)
- Slc22a2, Slc22a3 (PMID 27401566)
- Ace2 (PMID 24114819)
- Ache (PMID 30372842)
- Adipoq (PMID 20729114)
- Agtr2 (PMID 22124176)
- Alb (PMID 30031400)
- Bax (PMID 28807765)
- Ccl2 (PMID 25025298)
- Cd36 (PMID 21034554)
- Cdkn1a (PMID 21779332)
- Cldn1 (PMID 31981641)
- Cyba (PMID 35786680)
- Cyp2e1 (PMID 17967931)
- Cyp4a1 (PMID 7701848)
- Cyp7a1 (PMID 33383043)
- Fas (PMID 23319015)
- Got1 (PMID 38216941)
- Gpam (PMID 33508418)
- Gpt (PMID 29653100)
- Hif1a (PMID 39536891)
- Hmgcr (PMID 25087745)
- Ins1 (PMID 17418807)
- Keap1 (PMID 23551926)
- Ldlr (PMID 23524313)
- Lep (PMID 23365609)
- Nlrp3 (PMID 39368565)
- Nos2 (PMID 22193921)
- Nox4 (PMID 30643537)
- Nr0b1 (PMID 28300557)
- Nr1d1 (PMID 23537522)
- Nr1h3 (PMID 28987369)
- Nr1i2 (PMID 26616219)
- Pparg (PMID 27171397)
- Rela (PMID 21539728)
- Serpina12 (PMID 30359674)
- Sirt1 (PMID 36412511)
- Sod2 (PMID 24475187)
- Tgfb1 (PMID 34224971)
- Thbs1 (PMID 21394550)
- Tnf (PMID 20965162)
- Tp53 (PMID 39265715)
- Ucp2 (PMID 25228148)
- Ucp3 (PMID 20517883)

Dietary Fats results in decreased expression of protein:
- Akr1a1, Akr7a3, Eef2, Etfa, Hbg1, Mdh1, Myl1, Or2ak6e (PMID 20359164)
- Cpt1c, Lipe, Map2k1, Map2k2, Pnpla2 (PMID 36120828)
- Cnr1, Dld, Glo1 (PMID 26671069)
- Hmox1, Nfe2l2, Slc2a2 (PMID 21539728)
- Adipoq, Lep (PMID 20404018)
- Cat, Gsr (PMID 32450208)
- Comt, Sod1 (PMID 22715380)
- Lcat, Lpl (PMID 25087745)
- Nphs1, Nphs2 (PMID 25025298)
- Pdx1, Sirt1 (PMID 25228148)
- Ppargc1a, Ucp1 (PMID 39577827)
- Slc2a1, Slc2a3 (PMID 21120707)
- Alb (PMID 29249184)
- Bcl2 (PMID 28807765)
- Cox5a (PMID 25436770)
- Cpt1a (PMID 23026700)
- Cpt1b (PMID 21034554)
- Fundc1 (PMID 39142430)
- Hmgcr (PMID 23524313)
- Il10 (PMID 29653100)
- Map1lc3b (PMID 27171397)
- Ppara (PMID 25112833)
- Ppard (PMID 26055348)
- Pparg (PMID 30927557)
- Scarb1 (PMID 33383043)
- Sirt3 (PMID 25686565)
- Sirt4 (PMID 31981641)
- Slc22a8 (PMID 34081941)
- Star (PMID 28300557)
- Syn1 (PMID 37244597)
- Ucp2 (PMID 39828067)
- UGT1A7 (PMID 17967931)

Dietary Fats affects the expression of mRNA:
- AGTR1, Agtr2, Ctnnb1, Hsd11b1, Hsd11b2, Igf1, Igf1r, Nr3c1 (PMID 31811911)
- Adipoq, Nampt, Ppard, Retn (PMID 17418807)
- Cyp4a1, Ppara, Rxra (PMID 16079505)
- Ace2, Cma1 (PMID 18796534)
- Adipor1, Adipor2 (PMID 20965162)
- Agtr1b, Nr3c2 (PMID 30415545)
- Ces1e, Nr1h4 (PMID 33383043)
- Csn2, Tf (PMID 9879772)
- Myc (PMID 8603490)

Dietary Fats affects the expression of protein:
- Acta2, AGTR1, Agtr2, Ctnnb1, Des, Igf1, Igf1r, Nphs1, Nr3c1, Wt1 (PMID 31811911)
- Adipor1, Adipor2 (PMID 20965162)
- Ces1e, Nr1h4 (PMID 33383043)

Dietary Fats results in increased activity of protein:
- ALT (PMID 25112833)
- Bche (PMID 30359674)
- Cat (PMID 15200495)
- CKMB (PMID 34224971)
- Fasn (PMID 23537522)
- Gpt (PMID 29249184)
- Lpo (PMID 35945320)
- Rela (PMID 25025298)

Dietary Fats results in increased phosphorylation of protein:
- Creb1, Mapk1, Mapk3 (PMID 22496244)
- Eif2ak3, Eif2s1, Ern1 (PMID 34081941)
- Mtor (PMID 39536891)
- Rela (PMID 28807765)

Dietary Fats results in decreased phosphorylation of protein:
- Akt1, Gsk3b, Insr (PMID 25112833)
- Mapk1, Mapk3 (PMID 36120828)
- Acaca (PMID 39577827)
- Nos3 (PMID 25959017)

Dietary Fats results in decreased activity of protein:
- Ache (PMID 32289335)
- Cat (PMID 25087745)
- Gsr (PMID 29441829)
- Lpl (PMID 37648050)
- Sirt1 (PMID 21632075)
- Sod1 (PMID 36419211)

Dietary Fats results in increased secretion of protein:
- Ccl2 (PMID 22193921)
- Il1b (PMID 28572628)
- Il6 (PMID 31981641)
- Ins1 (PMID 25228148)
- Lep (PMID 23038630)

Dietary Fats results in increased cleavage of protein:
- Casp1, Il18 (PMID 37244597)
- Casp12 (PMID 34081941)
- Casp3 (PMID 29653100)

Dietary Fats results in increased expression of:
- Ccl2, Ins1, Ptgs2, Tnf (PMID 20039930)

Dietary Fats analog results in decreased expression of protein:
- Bdnf, Ntrk2 (PMID 28528080)

Dietary Fats analog results in decreased expression of mRNA:
- Fasn, G6pd (PMID 12669817)

Dietary Fats results in decreased methylation of promoter:
- Fzd1, Lpl (PMID 30599393)

Dietary Fats results in decreased expression of mRNA alternative form:
- Mir10b, Mir219a1 (PMID 22363424)

Dietary Fats analog results in decreased activity of protein:
- Cat (PMID 28528080)

Dietary Fats results in increased methylation of promoter:
- Cox5a (PMID 25436770)

Dietary Fats results in decreased expression of protein modified form:
- Gata4 (PMID 30240538)

Dietary Fats results in decreased secretion of protein:
- Il10 (PMID 28572628)

Dietary Fats results in decreased expression of:
- Mbd3 (PMID 34684636)

Dietary Fats results in increased expression of protein alternative form:
- Penk (PMID 24147051)

Dietary Fats results in increased expression of protein modified form:
- Src (PMID 22193921)

Interactions in context:
- [Chitosan co-treated with Fish Oils] inhibits the reaction [Dietary Fats results in decreased expression of ABCA1 mRNA] (PMID 28987369)
- Chitosan inhibits the reaction [Dietary Fats results in decreased expression of ABCA1 mRNA] (PMID 28987369)
- [Cholecalciferol co-treated with Dietary Fats co-treated with Particulate Matter] results in increased expression of ABCA1 mRNA (PMID 36603807)
- [[Dietary Fats co-treated with Carbamazepine] affects the susceptibility to Streptozocin] which results in decreased expression of ABCA1 mRNA (PMID 35786680)
- [Dietary Fats co-treated with Streptozocin co-treated with Carbamazepine] results in decreased expression of ABCA1 mRNA (PMID 35786680)
- Fish Oils inhibits the reaction [Dietary Fats results in decreased expression of ABCA1 mRNA] (PMID 28987369)
- [[Streptozocin co-treated with Carbamazepine] affects the susceptibility to Dietary Fats] which results in decreased expression of ABCA1 mRNA (PMID 35786680)
- [nuciferine co-treated with Dietary Fats] results in decreased expression of ABCB11 mRNA (PMID 36106619)
- Biological Products inhibits the reaction [[Dietary Fats co-treated with Sucrose] results in increased expression of ACACA mRNA] (PMID 31175915)
- Caffeine inhibits the reaction [Dietary Fats results in increased expression of ACACA mRNA] (PMID 29249184)
- [Choline co-treated with Betaine co-treated with Vitamin B 12 co-treated with Folic Acid co-treated with Dietary Fats co-treated with Dietary Sucrose] results in increased expression of ACACA mRNA (PMID 22648174)
- [Dietary Fats co-treated with Dietary Sucrose co-treated with Folic Acid] results in decreased expression of ACACA protein (PMID 29056104)
- [Dietary Fats co-treated with Dietary Sucrose] results in decreased expression of ACACA mRNA (PMID 29056104)
- [Dietary Fats co-treated with Dietary Sucrose] results in decreased expression of ACACA protein (PMID 29056104)
- [Dietary Fats co-treated with Ethanol] results in increased expression of ACACA mRNA (PMID 24275070)
- [Dietary Fats co-treated with Sucrose] results in increased expression of ACACA mRNA (PMID 31175915)
- [Dietary Fats co-treated with Sucrose] results in increased expression of and results in increased activity of ACACA protein (PMID 39746502)
- [Dietary Sucrose co-treated with Dietary Fats] results in decreased expression of ACACA mRNA (PMID 23529981)
- epigallocatechin gallate analog inhibits the reaction [Dietary Fats results in decreased phosphorylation of ACACA protein] (PMID 39577827)
- Fenofibrate inhibits the reaction [Dietary Fats results in increased expression of ACACA mRNA] (PMID 38216941)
- hugan qingzhi inhibits the reaction [Dietary Fats results in increased expression of ACACA mRNA] (PMID 38216941)
- hugan qingzhi inhibits the reaction [Dietary Fats results in increased expression of ACACA protein] (PMID 38216941)
- Metformin inhibits the reaction [[Dietary Fats co-treated with Sucrose] results in increased activity of ACACA protein] (PMID 39746502)
- mirdametinib inhibits the reaction [polyphyllin I inhibits the reaction [Dietary Fats results in increased expression of ACACA protein]] (PMID 36120828)
- oligochitosan analog inhibits the reaction [Dietary Fats results in decreased phosphorylation of ACACA protein] (PMID 39577827)
- oxymatrine inhibits the reaction [[Dietary Fats co-treated with Sucrose] results in increased activity of ACACA protein] (PMID 39746502)
- Plant Extracts inhibits the reaction [Dietary Fats results in increased expression of ACACA mRNA] (PMID 30643537)
- polyphyllin I inhibits the reaction [Dietary Fats results in increased expression of ACACA mRNA] (PMID 36120828)
- polyphyllin I inhibits the reaction [Dietary Fats results in increased expression of ACACA protein] (PMID 36120828)
- Catechin inhibits the reaction [Dietary Fats results in increased expression of ACACB mRNA] (PMID 23365609)
- Plant Extracts inhibits the reaction [Dietary Fats results in increased expression of ACACB mRNA] (PMID 23365609)
- Resveratrol inhibits the reaction [Dietary Fats results in decreased expression of ACADL mRNA] (PMID 36989710)
- Thioctic Acid inhibits the reaction [Dietary Fats results in decreased expression of ACADL mRNA] (PMID 22464149)
- [Dietary Fats co-treated with Dietary Sugars] results in decreased expression of ACAT2 protein (PMID 33729641)
- [Dietary Fats co-treated with Dichlorodiphenyl Dichloroethylene] results in increased expression of ACE2 mRNA (PMID 30415545)
- Canagliflozin inhibits the reaction [[Streptozocin co-treated with Dietary Fats] results in increased activity of ACHE protein] (PMID 27566243)
- [Chlorpyrifos co-treated with Dietary Fats] results in decreased activity of ACHE protein (PMID 32289335)
- [Chlorpyrifos co-treated with Dietary Fats] results in increased expression of ACHE mRNA (PMID 32289335)
- [Dietary Fats co-treated with Ethanol] results in increased expression of ACHE protein (PMID 30372842)
- Dietary Fats inhibits the reaction [Chlorpyrifos results in increased activity of ACHE protein] (PMID 31400786)
- Melatonin inhibits the reaction [[Dietary Fats co-treated with Ethanol] results in increased expression of ACHE protein] (PMID 30372842)
- Melatonin inhibits the reaction [Dietary Fats results in increased expression of ACHE protein] (PMID 30372842)
- [Streptozocin co-treated with Dietary Fats] results in increased activity of ACHE protein (PMID 27566243)
- [Dietary Fats co-treated with Resveratrol] affects the expression of ACLY mRNA (PMID 26055348)
- Resveratrol inhibits the reaction [Dietary Fats results in increased expression of ACLY protein] (PMID 26055348)
- Dietary Fats affects the reaction [Clofibrate results in increased activity of ACOX1 protein] (PMID 15200495)
- [Dietary Fats co-treated with Streptozocin co-treated with Carbamazepine] results in decreased expression of ACOX1 mRNA (PMID 35786680)
- Dietary Fats inhibits the reaction [Diethylhexyl Phthalate results in increased expression of ACOX1 mRNA] (PMID 31262386)
- Dietary Fats promotes the reaction [Diethylhexyl Phthalate results in increased expression of ACOX1 protein] (PMID 31262386)
- [Dietary Sucrose co-treated with Dietary Fats co-treated with pterostilbene] affects the activity of ACOX1 protein (PMID 25083823)
- [Diethylnitrosamine co-treated with Dietary Fats] results in increased expression of ACOX1 mRNA (PMID 30298849)
- [[Streptozocin co-treated with Carbamazepine] affects the susceptibility to Dietary Fats] which results in decreased expression of ACOX1 mRNA (PMID 35786680)
- Thioctic Acid inhibits the reaction [Dietary Fats results in decreased expression of ACOX1 mRNA] (PMID 22464149)
- [Dietary Fats co-treated with Dietary Sugars] results in decreased expression of ACOX2 protein (PMID 33729641)
- [Dietary Fats co-treated with Dietary Sugars] results in decreased expression of ACOX3 protein (PMID 33729641)
- 6-chloro-2,3,4,9-tetrahydro-1H-carbazole-1-carboxamide inhibits the reaction [Dietary Fats results in increased expression of ACTA2 protein] (PMID 31981641)
- [bisphenol A co-treated with Dietary Fats] results in increased expression of ACTA2 mRNA (PMID 25112833)
- [bisphenol A co-treated with Dietary Fats] results in increased expression of ACTA2 protein (PMID 25112833)
- [dapagliflozin co-treated with Atorvastatin] inhibits the reaction [[Dietary Fats co-treated with Fructose] results in increased expression of ACTA2 protein] (PMID 34939712)
- [Dietary Fats co-treated with Cholesterol, Dietary co-treated with cyanoginosin LR] results in increased expression of ACTA2 mRNA (PMID 34740672)
- [Dietary Fats co-treated with Cholesterol, Dietary co-treated with cyanoginosin LR] results in increased expression of ACTA2 protein (PMID 34740672)
- [Dietary Fats co-treated with Fructose] results in increased expression of ACTA2 protein (PMID 34939712)
- Ethanol affects the reaction [Dietary Fats affects the expression of ACTA2 protein] (PMID 31811911)
- [GJB1 protein affects the susceptibility to [Dietary Fats co-treated with Dimethylnitrosamine]] which affects the expression of ACTA2 protein (PMID 32833043)
- Metformin inhibits the reaction [Dietary Fats results in increased expression of ACTA2 protein] (PMID 27551045)
- 4-(3-(2-propyl-3-hydroxy-4-acetyl)phenoxy)propyloxyphenoxy acetic acid affects the reaction [Dietary Fats affects the expression of ADIPOQ mRNA] (PMID 17418807)
- Catechin inhibits the reaction [Dietary Fats results in decreased expression of ADIPOQ protein] (PMID 23365609)
- cobaltiprotoporphyrin inhibits the reaction [Dietary Fats results in decreased expression of ADIPOQ protein] (PMID 25959017)
- cobaltiprotoporphyrin inhibits the reaction [Dietary Fats results in decreased expression of and results in decreased secretion of ADIPOQ protein] (PMID 22193921)
- [Dietary Fats co-treated with Quercetin] affects the expression of ADIPOQ mRNA (PMID 20580672)
- [Dietary Fats co-treated with Streptozocin] results in decreased expression of ADIPOQ protein (PMID 27488359)
- Dietary Fats results in decreased expression of and results in decreased secretion of ADIPOQ protein (PMID 22193921)
- Diethylhexyl Phthalate inhibits the reaction [Dietary Fats results in decreased expression of ADIPOQ protein] (PMID 33166671)
- morin analog inhibits the reaction [[Streptozocin co-treated with Dietary Fats] results in decreased expression of ADIPOQ protein] (PMID 24854284)
- Orlistat inhibits the reaction [Dietary Fats results in decreased expression of ADIPOQ protein] (PMID 25087745)
- Pioglitazone inhibits the reaction [Dietary Fats results in decreased expression of ADIPOQ protein] (PMID 24622831)
- piperine inhibits the reaction [Dietary Fats results in decreased expression of ADIPOQ protein] (PMID 25087745)
- Plant Extracts inhibits the reaction [Dietary Fats results in decreased expression of ADIPOQ protein] (PMID 23365609)
- polyphyllin I inhibits the reaction [Dietary Fats results in decreased expression of ADIPOQ mRNA] (PMID 36120828)
- polyphyllin I inhibits the reaction [Dietary Fats results in decreased expression of ADIPOQ protein] (PMID 36120828)
- Quercetin inhibits the reaction [Dietary Fats results in increased expression of ADIPOQ protein] (PMID 24622831)
- Rosiglitazone inhibits the reaction [Dietary Fats results in decreased expression of ADIPOQ protein] (PMID 20965162)
- stannous mesoporphyrin inhibits the reaction [cobaltiprotoporphyrin inhibits the reaction [Dietary Fats results in decreased expression of and results in decreased secretion of ADIPOQ protein]] (PMID 22193921)
- [Streptozocin co-treated with Dietary Fats] results in decreased expression of ADIPOQ protein (PMID 24854284, 32495657)
- Thioctic Acid inhibits the reaction [Dietary Fats results in decreased expression of ADIPOQ mRNA] (PMID 22664981)
- Thioctic Acid inhibits the reaction [Dietary Fats results in decreased expression of ADIPOQ protein] (PMID 22664981)
- tin protoporphyrin IX inhibits the reaction [cobaltiprotoporphyrin inhibits the reaction [Dietary Fats results in decreased expression of ADIPOQ protein]] (PMID 25959017)
- Vitamin E inhibits the reaction [Dietary Fats results in decreased expression of ADIPOQ mRNA] (PMID 20404018)
- Vitamin E inhibits the reaction [Dietary Fats results in decreased expression of ADIPOQ protein] (PMID 20404018)
- Warfarin inhibits the reaction [[Dietary Fats co-treated with Streptozocin] results in decreased expression of ADIPOQ protein] (PMID 27488359)
- Zinc Compounds inhibits the reaction [[Streptozocin co-treated with Dietary Fats] results in decreased expression of ADIPOQ protein] (PMID 24854284)
- Rosiglitazone affects the reaction [Dietary Fats affects the expression of ADIPOR1 mRNA] (PMID 20965162)
- Rosiglitazone affects the reaction [Dietary Fats affects the expression of ADIPOR1 protein] (PMID 20965162)
- [Diethylhexyl Phthalate co-treated with Dietary Fats] results in increased expression of ADIPOR2 mRNA (PMID 33166671)
- Rosiglitazone affects the reaction [Dietary Fats affects the expression of ADIPOR2 mRNA] (PMID 20965162)
- Rosiglitazone affects the reaction [Dietary Fats affects the expression of ADIPOR2 protein] (PMID 20965162)
- [[Air Pollutants results in increased abundance of Ozone] which co-treated with Dietary Fats] results in increased expression of ADRB2 mRNA (PMID 36412511)
- [Dietary Sucrose co-treated with Dietary Fats co-treated with apple polyphenol extract] results in increased expression of AEBP1 mRNA (PMID 23529981)
- Dimethyl Fumarate inhibits the reaction [[Streptozocin co-treated with Dietary Fats] results in increased expression of AGER protein] (PMID 36999408)
- [Glyburide co-treated with Dimethyl Fumarate] inhibits the reaction [[Streptozocin co-treated with Dietary Fats] results in increased expression of AGER protein] (PMID 36999408)
- Glyburide inhibits the reaction [[Streptozocin co-treated with Dietary Fats] results in increased expression of AGER protein] (PMID 36999408)
- Metformin inhibits the reaction [[Streptozocin co-treated with Dietary Fats] results in increased expression of AGER protein] (PMID 36999408)
- [Streptozocin co-treated with Dietary Fats] results in increased expression of AGER protein (PMID 36999408)
- Catechin inhibits the reaction [Dietary Fats results in increased expression of AGPAT3 mRNA] (PMID 23365609)
- Plant Extracts inhibits the reaction [Dietary Fats results in increased expression of AGPAT3 mRNA] (PMID 23365609)
- [Dichlorodiphenyl Dichloroethylene co-treated with Dietary Fats] results in increased expression of AGT mRNA (PMID 30415545)
- Ethanol affects the reaction [Dietary Fats affects the expression of AGTR1 mRNA] (PMID 31811911)
- Ethanol affects the reaction [Dietary Fats affects the expression of AGTR1 protein] (PMID 31811911)
- esculetin inhibits the reaction [Dietary Fats results in increased expression of AGTR1A mRNA] (PMID 28946194)
- esculetin inhibits the reaction [[Streptozocin co-treated with Dietary Fats] results in increased expression of AGTR1A mRNA] (PMID 28946194)
- [Streptozocin co-treated with Dietary Fats] results in increased expression of AGTR1A mRNA (PMID 28946194)
- [Dichlorodiphenyl Dichloroethylene co-treated with Dietary Fats] affects the expression of AGTR1B mRNA (PMID 30415545)
- esculetin inhibits the reaction [Dietary Fats results in increased expression of AGTR2 mRNA] (PMID 28946194)
- esculetin promotes the reaction [[Streptozocin co-treated with Dietary Fats] results in increased expression of AGTR2 mRNA] (PMID 28946194)
- Ethanol affects the reaction [Dietary Fats affects the expression of AGTR2 mRNA] (PMID 31811911)
- Ethanol affects the reaction [Dietary Fats affects the expression of AGTR2 protein] (PMID 31811911)
- [Streptozocin co-treated with Dietary Fats] results in increased expression of AGTR2 mRNA (PMID 28946194)
- [bisphenol A co-treated with Dietary Fats] results in increased activity of AHR protein (PMID 31489946)
- [bisphenol A co-treated with Dietary Fats] results in increased expression of AHRR mRNA (PMID 31489946)
- Capsaicin inhibits the reaction [Dietary Fats results in decreased expression of AKR1A1 protein] (PMID 20359164)
- Capsaicin inhibits the reaction [Dietary Fats results in decreased expression of AKR7A3 protein] (PMID 20359164)
- bisphenol A promotes the reaction [Dietary Fats results in decreased phosphorylation of AKT1 protein] (PMID 25112833)
- [dapagliflozin co-treated with Atorvastatin] inhibits the reaction [[Fructose co-treated with Dietary Fats] results in decreased expression of AKT1 protein] (PMID 32259528)
- [dapagliflozin co-treated with Vildagliptin] inhibits the reaction [Dietary Fats results in decreased phosphorylation of AKT1 protein] (PMID 28807765)
- dapagliflozin inhibits the reaction [[Dietary Fats co-treated with Streptozocin] results in decreased phosphorylation of AKT1 protein] (PMID 34391751)
- dapagliflozin inhibits the reaction [Dietary Fats results in decreased phosphorylation of AKT1 protein] (PMID 28807765)
- [Dietary Fats co-treated with Streptozocin] results in decreased phosphorylation of AKT1 protein (PMID 34391751)
- [Dietary Fats co-treated with Streptozocin] results in increased phosphorylation of AKT1 protein (PMID 36169646)
- Dietary Fats promotes the reaction [bisphenol A results in decreased phosphorylation of AKT1 protein] (PMID 25112833)
- [Fructose co-treated with Dietary Fats] results in decreased expression of and results in decreased phosphorylation of AKT1 protein (PMID 32259528)
- nerolidol inhibits the reaction [[Dietary Fats co-treated with Streptozocin] results in increased phosphorylation of AKT1 protein] (PMID 36169646)
- Vildagliptin inhibits the reaction [Dietary Fats results in decreased phosphorylation of AKT1 protein] (PMID 28807765)
- Butyric Acid inhibits the reaction [[Dietary Fats co-treated with Streptozocin] results in decreased phosphorylation of AKT2 protein] (PMID 27270450)
- [Dietary Fats co-treated with Dietary Sucrose] results in decreased expression of AKT2 mRNA (PMID 29056104)
- [Dietary Fats co-treated with Streptozocin] results in decreased phosphorylation of AKT2 protein (PMID 27270450)
- Metformin inhibits the reaction [[Dietary Fats co-treated with Streptozocin] results in decreased phosphorylation of AKT2 protein] (PMID 27270450)
- bisacurone inhibits the reaction [[Dietary Sugars co-treated with Dietary Fats co-treated with Streptozocin] results in increased expression of ALB protein] (PMID 36510688)
- Caffeine inhibits the reaction [Dietary Fats results in decreased expression of ALB protein] (PMID 29249184)
- [Dietary Sugars co-treated with Dietary Fats co-treated with Streptozocin] results in increased expression of ALB protein (PMID 36510688)
- Glyburide inhibits the reaction [[Dietary Sugars co-treated with Dietary Fats co-treated with Streptozocin] results in increased expression of ALB protein] (PMID 36510688)
- hesperetin inhibits the reaction [[Streptozocin co-treated with Dietary Fats] results in increased expression of ALB protein] (PMID 34922902)
- Plant Extracts inhibits the reaction [[Streptozocin co-treated with Dietary Fats] results in increased expression of ALB protein] (PMID 34922902)
- Quercetin inhibits the reaction [[Streptozocin co-treated with Dietary Fats] results in increased expression of ALB protein] (PMID 34922902)
- [Streptozocin co-treated with Dietary Fats] results in increased expression of ALB protein (PMID 34922902)
- [Streptozocin co-treated with Dietary Fats] results in decreased expression of ALKBH3 mRNA (PMID 20665664)
- [Dietary Fats co-treated with Sucrose] results in increased expression of ALPL protein (PMID 30461321)
- gamma-sitosterol inhibits the reaction [[Dietary Fats co-treated with Sucrose] results in increased expression of ALPL protein] (PMID 30461321)
- bisphenol A promotes the reaction [Dietary Fats results in increased activity of ALT protein] (PMID 25112833)
- [Dietary Fats co-treated with Sucrose] results in increased expression of ALT protein (PMID 31175915)
- Dietary Fats promotes the reaction [bisphenol A results in increased activity of ALT protein] (PMID 25112833)
- [Streptozocin co-treated with Dietary Fats] results in increased expression of AMIGO1 protein (PMID 32495657)
- [Chitosan co-treated with Fish Oils] inhibits the reaction [Dietary Fats results in decreased expression of AOX1 mRNA] (PMID 28987369)
- Chitosan inhibits the reaction [Dietary Fats results in decreased expression of AOX1 mRNA] (PMID 28987369)
- Fish Oils inhibits the reaction [Dietary Fats results in decreased expression of AOX1 mRNA] (PMID 28987369)
- [2-amino-1-methyl-6-phenylimidazo(4,5-b)pyridine co-treated with Dietary Fats] results in increased mutagenesis of APC gene (PMID 11756241)
- [Dietary Fats co-treated with Dietary Sucrose] results in increased expression of APLN mRNA (PMID 22738222)
- [Caffeine co-treated with Dietary Fats] results in increased expression of APOB mRNA (PMID 29800656)
- Phenobarbital inhibits the reaction [Dietary Fats results in increased expression of APOB mRNA] (PMID 36657701)
- [[Streptozocin co-treated with Carbamazepine] affects the susceptibility to Dietary Fats] which results in decreased expression of APOB mRNA (PMID 35786680)
- [APP protein co-treated with Dietary Fats] results in increased activity of GPT protein (PMID 29729307)
- [APP protein co-treated with Dietary Fats] results in increased expression of CASP1 mRNA (PMID 29729307)
- APP protein promotes the reaction [Dietary Fats results in increased expression of IL1B mRNA] (PMID 29729307)
- APP protein promotes the reaction [Dietary Fats results in increased expression of NLRP3 mRNA] (PMID 29729307)
- Coconut Oil inhibits the reaction [[APP protein co-treated with Dietary Fats] results in increased activity of GPT protein] (PMID 29729307)
- Coconut Oil inhibits the reaction [[APP protein co-treated with Dietary Fats] results in increased expression of CASP1 mRNA] (PMID 29729307)
- Coconut Oil inhibits the reaction [APP protein promotes the reaction [Dietary Fats results in increased expression of IL1B mRNA]] (PMID 29729307)
